Reaction catalysed:
- (E)-alk-1-en-1-SO-peroxol = (Z)-alkanethial oxide
Rhea reactions: (E)-alk-1-en-1-SO-peroxol = (Z)-alkanethial oxide (RHEA:69336); (E)-prop-1-en-1-SO-peroxol = (Z)-propanethial S-oxide (RHEA:69340); (E)-but-1-en-1-SO-peroxol = (Z)-butanethial oxide (RHEA:69344)

Swiss-Prot proteins (1 in 1 organisms):
- Allium cepa (Onion): LFS (P59082)

This is EC 5.3.99.12, lachrymatory-factor synthase.
Other names: LFS
Class: Isomerases (EC 5.-.-.-) > Intramolecular oxidoreductases (EC 5.3.-.-) > Other intramolecular oxidoreductases (EC 5.3.99.-)
Comments:
- The enzyme is responsible for production of the irritating lachrymatory factor that is released by onions and related species when they are chopped.
- It acts on the product of EC 4.4.1.4.
- The enzyme from Allium cepa (onion) acts on (E)-prop-1-en-1-SO-peroxol and produces (Z)-propanethial oxide, while the enzyme from Allium siculum (honey garlic) acts on (E)-but-1-en-1-SO-peroxol and produces (Z)-butanethial oxide.
